MNXR165009: reaction in the MetaNetX namespace

Reaction: ampicillin (MNXM152246) + iodinated Bolton-Hunter reagent (MNXM819471) = H(+) (MNXM1) + iodinated Bolton and Hunter derivative of ampicillin (MNXM44551) + N-hydroxysuccinimide (MNXM819472)
Mass and charge balanced.
Compounds:
- ampicillin (MNXM152246; chebi:28971), C16H19N3O4S, charge 0, SMILES CC1(C)S[C@@H]2[C@H](NC(=O)[C@H](N)C3=CC=CC=C3)C(=O)N2[C@H]1C(=O)O
- iodinated Bolton-Hunter reagent (MNXM819471; metacycM:CPD-22304), C13H12INO5, charge 0, SMILES O=C(CCC1=CC(I)=C(O)C=C1)ON1C(=O)CCC1=O
- H(+) (MNXM1; mnx:PROTON), H, charge 1, SMILES [H+]
- iodinated Bolton and Hunter derivative of ampicillin (MNXM44551; metacycM:CPD0-1546), C25H25IN3O6S, charge -1, SMILES CC1(C)S[C@@H]2[C@H](NC(=O)[C@H](NC(=O)CCC3=CC(I)=C(O)C=C3)C3=CC=CC=C3)C(=O)N2[C@H]1C(=O)[O-]
- N-hydroxysuccinimide (MNXM819472; metacycM:CPD-22306), C4H5NO3, charge 0, SMILES O=C1CCC(=O)N1O

The same reaction in each source database:
- MetaCyc RXN-20672: iodinated Bolton-Hunter reagent + ampicillin => iodinated Bolton and Hunter derivative of ampicillin + N-hydroxysuccinimide + H+
